# adenylate cyclase 1
KEGG ortholog K08041
Symbol: ADCY1
EC: 4.6.1.1

Reactions catalysed:
* ATP <=> 3',5'-Cyclic AMP + Diphosphate (R00089)
* GTP <=> 3',5'-Cyclic GMP + Diphosphate (R00434)

Pathways:
* Purine metabolism (map00230)
* Metabolic pathways (map01100)
* Endocrine resistance (map01522)
* Rap1 signaling pathway (map04015)
* Calcium signaling pathway (map04020)
* cGMP-PKG signaling pathway (map04022)
* cAMP signaling pathway (map04024)
* Chemokine signaling pathway (map04062)
* Phospholipase D signaling pathway (map04072)
* Hormone signaling (map04081)
* Neuroactive ligand signaling (map04082)
* Oocyte meiosis (map04114)
* Longevity regulating pathway (map04211)
* Longevity regulating pathway - multiple species (map04213)
* Adrenergic signaling in cardiomyocytes (map04261)
* Vascular smooth muscle contraction (map04270)
* Apelin signaling pathway (map04371)
* Gap junction (map04540)
* Platelet activation (map04611)
* Circadian entrainment (map04713)
* Thermogenesis (map04714)
* Long-term potentiation (map04720)
* Retrograde endocannabinoid signaling (map04723)
* Glutamatergic synapse (map04724)
* Cholinergic synapse (map04725)
* GABAergic synapse (map04727)
* Inflammatory mediator regulation of TRP channels (map04750)
* map04900 (map04900)
* Insulin secretion (map04911)
* GnRH signaling pathway (map04912)
* Ovarian steroidogenesis (map04913)
* Progesterone-mediated oocyte maturation (map04914)
* Estrogen signaling pathway (map04915)
* Melanogenesis (map04916)
* Thyroid hormone synthesis (map04918)
* Oxytocin signaling pathway (map04921)
* Regulation of lipolysis in adipocytes (map04923)
* Aldosterone synthesis and secretion (map04925)
* Relaxin signaling pathway (map04926)
* Cortisol synthesis and secretion (map04927)
* Parathyroid hormone synthesis, secretion and action (map04928)
* Cushing syndrome (map04934)
* Growth hormone synthesis, secretion and action (map04935)
* Salivary secretion (map04970)
* Gastric acid secretion (map04971)
* Pancreatic secretion (map04972)
* Bile secretion (map04976)
* Morphine addiction (map05032)
* Chagas disease (map05142)
* Amoebiasis (map05146)
* Human cytomegalovirus infection (map05163)
* Human T-cell leukemia virus 1 infection (map05166)
* Pathways in cancer (map05200)
* Chemical carcinogenesis - receptor activation (map05207)
* Dilated cardiomyopathy (map05414)

Diseases:
* Deafness, autosomal recessive (H00605)

Functional classification:
* Enzymes > 4. Lyases > 4.6  Phosphorus-oxygen lyases > 4.6.1  Phosphorus-oxygen lyases (only sub-subclass identified to date) > 4.6.1.1  adenylate cyclase

Genes in model organisms:
* Homo sapiens (human): ADCY1
* Mus musculus (house mouse): Adcy1
* Drosophila melanogaster (fruit fly): rut
* Rattus norvegicus (rat): Adcy1
* Danio rerio (zebrafish): adcy1a, adcy1b

Cross-references:
* GO: 0008294

References:
* Abdel-Majid RM et al. Loss of adenylyl cyclase I activity disrupts patterning of mouse somatosensory cortex. Nat Genet 19:289-91 (1998) PMID:9662407
* Villacres EC et al. Cloning, chromosomal mapping, and expression of human fetal brain type I adenylyl cyclase. Genomics 16:473-8 (1993) PMID:8314585
